Non-coding RNA regulation of synaptic plasticity and memory: implications for aging
Non-coding RNA regulation of synaptic plasticity and memory: implications for aging. Laurie R. Earls, et al. Ageing Res Rev. ;0:34-42. PMC4145026, F1

The sirtuin SIRT1 silences the miR-134 promotor either by deacetylating the histones, which allows for formation of higher-order chromatin structure (shown), or by targeting acetyl groups on other unknown proteins. In the absence of SIRT1, miR-134 transcription increases (), and miR-134 suppresses translation of the transcription factor Creb by binding to seed sites in its 3’ UTR. Creb mediates the transcription of Bdnf and miR-132 (), both of which positively influence synaptic plasticity, memory, and dendritic spine structure. Several components of this pathway are influenced by aging or disease and might play important roles in age-associated memory loss.

Possible Homo sapiens genes, matched automatically to the figure's text: SIRT1, YY1, BDNF
